MAML1-RBP-Jkappa-Notch2 complex
Organism: Mus musculus
Source: CORUM 5.0

Subunits:
1. Maml1
2. Notch2
3. Rbpj